Organism: Pseudomonas putida (strain ATCC 47054 / DSM 6125 / CFBP 8728 / NCIMB 11950 / KT2440)

Member: Bifunctional protein FolD 1, gene folD1 (PP_1945), UniProt Q88LI7, EC 1.5.1.5, 3.5.4.9
  (6R)-5,10-methylene-5,6,7,8-tetrahydrofolate + NADP(+) = (6R)-5,10-methenyltetrahydrofolate + NADPH [RHEA:22812]
  (6R)-5,10-methenyltetrahydrofolate + H2O = (6R)-10-formyltetrahydrofolate + H(+) [RHEA:23700]
  Evidence for the pathway: by sequence model
Member: Bifunctional protein FolD 2, gene folD2 (PP_2265), UniProt Q88KM5, EC 1.5.1.5, 3.5.4.9
  (6R)-5,10-methylene-5,6,7,8-tetrahydrofolate + NADP(+) = (6R)-5,10-methenyltetrahydrofolate + NADPH [RHEA:22812]
  (6R)-5,10-methenyltetrahydrofolate + H2O = (6R)-10-formyltetrahydrofolate + H(+) [RHEA:23700]
  Function: Catalyzes the oxidation of 5,10-methylenetetrahydrofolate to 5,10-methenyltetrahydrofolate and then the hydrolysis of 5,10-methenyltetrahydrofolate to 10-formyltetrahydrofolate.
  Evidence for the pathway: by sequence model
Member: Serine hydroxymethyltransferase 1, gene glyA1 (PP_0322), UniProt Q88R12, EC 2.1.2.1
  (6R)-5,10-methylene-5,6,7,8-tetrahydrofolate + glycine + H2O = (6S)-5,6,7,8-tetrahydrofolate + L-serine [RHEA:15481]
  Cofactors: pyridoxal 5'-phosphate
  Location: Cytoplasm
  Evidence for the pathway: by sequence model
Member: Serine hydroxymethyltransferase 2, gene glyA2 (PP_0671), UniProt Q88Q27, EC 2.1.2.1
  (6R)-5,10-methylene-5,6,7,8-tetrahydrofolate + glycine + H2O = (6S)-5,6,7,8-tetrahydrofolate + L-serine [RHEA:15481]
  Cofactors: pyridoxal 5'-phosphate
  Location: Cytoplasm
  Evidence for the pathway: by sequence model

Pathway: tetrahydrofolate interconversion (one-carbon metabolism) in Pseudomonas putida (strain ATCC 47054 / DSM 6125 / CFBP 8728 / NCIMB 11950 / KT2440).
